Gpsm1 (MGI:MGI:1915089)
Organism: Mus musculus
Type: Gene Ontology causal activity model

Annotated activities:
- Gpsm1 has protein binding; input Eef1a1 [physical interaction: PMID 21689717]